Pim1: innate immunity interactions
Curated in InnateDB. Organism: Mus musculus.

PIN1 physically interacts with Pim1 (physical interaction). anti tag coimmunoprecipitation, kidney cell line, PMID 17294738
PPP2R5B physically interacts with Pim1 (physical interaction). anti tag coimmunoprecipitation, kidney cell line, PMID 17297438
Phosphorylation of Pim1 by Pim1 (phosphorylation; Pim1 as enzyme, Pim1 as enzyme target). in-gel kinase assay, PMID 14764533
Phosphorylation of Socs3 by Pim1 (phosphorylation; Pim1 as enzyme, Socs3 as enzyme target; Socs3 dna). in-gel kinase assay, PMID 14764533
Pim1 physically interacts with Socs3 (physical interaction; Socs3 dna). anti tag coimmunoprecipitation, fibroblast, kidney, PMID 14764533
Rarg interacts with Pim1 (physical association; Pim1 dna). chromatin immunoprecipitation assay, embryo, PMID 25251699
Socs1 physically interacts with Pim1 (physical interaction). anti tag coimmunoprecipitation, fibroblast, kidney, PMID 14764533